Organism: Mus musculus
Source: CORUM 5.0

Subunits:
- C1d
- Eed
- Exosc10
- Exosc5
- Ezh2
- Suz12

Complex: MiCEE complex